A KEGG ortholog group

## Pathways
  RNA polymerase (map03020)
  Viral replication (map03240)
  Virion - Orthopoxvirus (map03268)

## Functional classification
  KEGG Orthology (KO) > Brite Hierarchies > Viral protein families > Viral proteins
  Enzymes > 2. Transferases > 2.7  Transferring phosphorus-containing groups > 2.7.7  Nucleotidyltransferases > 2.7.7.6  DNA-directed RNA polymerase
  Viral proteins > dsDNA viruses > Poxviridae
  RNA polymerases [br01611.html] > RNA polymerases in prokaryotes and eukaryotes

This ortholog is Poxviridae DNA-directed RNA polymerase 7 kDa subunit.
KEGG ortholog K25278
Symbol: RPO7
EC: 2.7.7.6

## Cross-references
  GO: 0003899

## References
  Hillen HS et al. Structural Basis of Poxvirus Transcription: Transcribing and Capping Vaccinia Complexes. Cell 179:1525-1536.e12 (2019) doi:10.1016/j.cell.2019.11.023
